Pathway figure: Intracellular energetic units (ICEUs)
Paper: Modular organization of cardiac energy metabolism: energy conversion, transfer and feedback regulation. R. Guzun, et al. Acta Physiol (Oxf). ;213(1):84-106. PMC4177028, F2
Text mining of the figure suggests these Homo sapiens genes: CD36, MAL, AK1, AK2

Caption: Intracellular energetic units (ICEUs). ICEUs include sites of ATP hydrolysis (myofibrillar ATPases, sarcoplasmic reticulum ATPase, ion-pump ATPase) which are relied to the mitochondrial ATP synthesis through the creatine kinase (CK)/PCr network. Metabolic or randle cycles include free fatty acids (FFA) and glucose (GLU) transport and degradation. FFA is taken up by a family of plasma membrane proteins (fatty acid transporter protein, FATP1, fatty acid translocase, CD36) and esterified to acyl-CoA via fatty acyl-CoA synthetase. The resulting acyl-CoA is then transported into mitochondria via carnitine palmitolyltransferase I (CPT and CPT II). Once inside, acyl-CoA becomes a substrate for the β-oxidation pathway (β-FAO), resulting in the production of one molecule of NADH, one molecule of FADH2, and one molecule of Acetyl-CoA. Acetyl-CoA enters the TCA cycle, where it is further oxidized to CO2 with the concomitant generation of three molecules of NADH, one molecule of FADH2 and one molecule of ATP. GLU is taken up by glucose transporter-4 (GLUT4) and enters the glycolysis pathway, which converts glucose into two molecules of pyruvate (PYR), two net ATP and two NADH. NADH is transferred into mitochondria via the malate–aspartate shuttle (mal/asp shuttle). OAA, oxaloacetate. Pyruvate enters into the Krebs cycle and oxidative phosphorylation (OxPhosph) via Acetyl-CoA. NADH and FADH2 issued from both metabolic pathways are oxidized in the respiratory chain. Mitochondrial creatine kinase (MtCK) catalyses the direct transphosphorylation of intramitochondrial ATP and cytosolic creatine (Cr) into ADP and phosphocreatine (PCr). ADP enters the matrix space to stimulate OxPhosph, while PCr is transferred via the cytosolic Cr/PCr shuttle to be used in the functional coupling between CK and ATPases (acto-myosin ATPase and ion pumps). Feedback regulation of mitochondrial ATP synthesis is performed by Cr/Pc, ADP, Pi ratios. Cell signaling via AMP kinase (AMPK) provides a parallel control of most of these processes, including substrate uptake via fatty acid and glucose transporters and flux via β-FAO and glycolysis. Reproduced from with permission.
